EC 5.4.2.12: phosphoglycerate mutase (2,3-diphosphoglycerate-independent) (BRENDA) (part 2 of 3)
Reaction: 2-phospho-D-glycerate = 3-phospho-D-glycerate

kcat:
- 1.51 s-1 for 3-phospho-D-glycerate (65°C, pH not specified in the publication); Saccharolobus solfataricus [Haferkamp 2011]
- 102 s-1 for 3-phospho-D-glycerate (in 30 mM Tris-HCl, 5 mM MgSO4, 20 mM KCl, pH 7.5, at 30°C); Wolbachia endosymbiont of Dirofilaria immitis [Li 2011]
- 102 s-1 for 3-phospho-D-glycerate (recombinant His-tagged enzyme, pH 7.5, 30°C); Wolbachia sp. [Li 2011]
- 132 s-1 for 3-phospho-D-glycerate (in 30 mM Tris-HCl, 5 mM MgSO4, 20 mM KCl, pH 7.5, at 30°C); Dirofilaria immitis [Li 2011]
- 132 s-1 for 3-phospho-D-glycerate (recombinant His-tagged enzyme, pH 7.5, 30°C); Dirofilaria immitis [Li 2011]
- 14 s-1 for 2-phospho-D-glycerate (pH 7.0, 37°C); Entamoeba histolytica [Saavedra 2005]
- 199 s-1 for 2-phospho-D-glycerate (pH 7.6, 25°C); Leishmania mexicana [Guerra 2004]
- 2.04 s-1 for 2-phospho-D-glycerate (65°C, pH not specified in the publication); Saccharolobus solfataricus [Haferkamp 2011]
- 2.18 s-1 for 3-phospho-D-glycerate (70°C, pH not specified in the publication); Saccharolobus solfataricus [Haferkamp 2011]
- 2.31 s-1 for 2-phospho-D-glycerate (70°C, pH not specified in the publication); Saccharolobus solfataricus [Haferkamp 2011]
- 3.01 s-1 for 3-phospho-D-glycerate (80°C, pH not specified in the publication); Saccharolobus solfataricus [Haferkamp 2011]
- 3226 s-1 for 3-phospho-D-glycerate (recombinant enzyme, pH 7.4, 37°C); Trypanosoma brucei [Mercaldi 2012]
- 4.01 s-1 for 2-phospho-D-glycerate (80°C, pH not specified in the publication); Saccharolobus solfataricus [Haferkamp 2011]
- 434 s-1 for 3-phospho-D-glycerate (pH 7.6, 25°C); Leishmania mexicana [Guerra 2004]
- 45 s-1 for 3-phospho-D-glycerate (pH 7.0, 37°C); Entamoeba histolytica [Saavedra 2005]
- 57 s-1 for 3-phospho-D-glycerate (pH 6.0, 37°C); Entamoeba histolytica [Saavedra 2005]
- 6.4 s-1 for 2-phospho-D-glycerate (pH 6.0, 37°C); Entamoeba histolytica [Saavedra 2005]

kcat/KM:
- 15.4 mM-1 s-1 for 2-phospho-D-glycerate (70°C, pH not specified in the publication); Saccharolobus solfataricus [Haferkamp 2011]
- 186 mM-1 s-1 for 3-phospho-D-glycerate (recombinant His-tagged enzyme, pH 7.5, 30°C); Wolbachia sp. [Li 2011]
- 19.81 mM-1 s-1 for 3-phospho-D-glycerate (70°C, pH not specified in the publication); Saccharolobus solfataricus [Haferkamp 2011]
- 228 mM-1 s-1 for 3-phospho-D-glycerate (recombinant His-tagged enzyme, pH 7.5, 30°C); Dirofilaria immitis [Li 2011]
- 27.36 mM-1 s-1 for 3-phospho-D-glycerate (80°C, pH not specified in the publication); Saccharolobus solfataricus [Haferkamp 2011]
- 3226 mM-1 s-1 for 3-phospho-D-glycerate (recombinant enzyme, pH 7.4, 37°C); Trypanosoma brucei [Mercaldi 2012]
- 35.95 mM-1 s-1 for 3-phospho-D-glycerate (65°C, pH not specified in the publication); Saccharolobus solfataricus [Haferkamp 2011]
- 36.45 mM-1 s-1 for 2-phospho-D-glycerate (80°C, pH not specified in the publication); Saccharolobus solfataricus [Haferkamp 2011]
- 7.84 mM-1 s-1 for 2-phospho-D-glycerate (65°C, pH not specified in the publication); Saccharolobus solfataricus [Haferkamp 2011]

Specific activity:
- 0.003 µmol/min/mg; Sporosarcina ureae [Chander 1998]
- 0.014 µmol/min/mg; Bacillus subtilis [Chander 1998]
- 0.1 µmol/min/mg; Staphylococcus saprophyticus [Chander 1998]
- 0.24 µmol/min/mg; Clostridium perfringens [Chander 1998]
- 0.49 µmol/min/mg; Micrococcus luteus [Chander 1998]
- 0.93 µmol/min/mg; Streptomyces coelicolor [Chander 1998]
- 1 µmol/min/mg; Planococcus citreus [Chander 1998]
- 100.4 µmol/min/mg; Trypanosoma brucei [Chevalier 2000]
- 1027 µmol/min/mg; Triticum aestivum [Grisolia 1975]
- 12 µmol/min/mg (pH 7.0, 50°C); Thermoplasma acidophilum [Johnsen 2007]
- 1200 µmol/min/mg; Ricinus communis [Huang 1993]
- 1500 µmol/min/mg (methionyl-phosphoglycerate mutase); Geobacillus stearothermophilus [Chander 1999]
- 2000 µmol/min/mg; Zymomonas mobilis [Pawluk 1986]
- 202.5 µmol/min/mg; Zea mays [Grana 1989]
- 225 µmol/min/mg (in 30 mM Tris-HCl, 5 mM MgSO4, 20 mM KCl, pH 7.5, at 30°C); Dirofilaria immitis [Li 2011]
- 225 µmol/min/mg (purified recombinant His-tagged enzyme, pH 7.5, 30°C); Dirofilaria immitis [Li 2011]
- 256 µmol/min/mg (pH 7.0, 30°C, formation of 3-phospho-D-glycerate); Brugia malayi [Zhang 2004]
- 3.3 µmol/min/mg (pH 7.0, 50°C); Archaeoglobus fulgidus [Johnsen 2007]
- 37 µmol/min/mg (23°C); Bacillus anthracis [Nukui 2007]
- 40 µmol/min/mg (pH 7.0, 30°C, formation of 2-phospho-D-glycerate); Caenorhabditis elegans [Zhang 2004]
- 419 µmol/min/mg (formation of 2-phospho-D-glycerate, pH 7.6, 25°C); Leishmania mexicana [Guerra 2004]
- 500 µmol/min/mg (selenomethionyl-phosphoglycerate mutase); Geobacillus stearothermophilus [Chander 1999]
- 621 µmol/min/mg; Bacillus subtilis [Watabe 1979]
- 622.5 µmol/min/mg (cytosolic enzyme); Ricinus communis [Botha 1986]
- 71 µmol/min/mg (in 30 mM Tris-HCl, 5 mM MgSO4, 20 mM KCl, pH 7.5, at 30°C); Wolbachia endosymbiont of Dirofilaria immitis [Li 2011]
- 71 µmol/min/mg (purified recombinant His-tagged enzyme, pH 7.5, 30°C); Wolbachia sp. [Li 2011]
- 72 µmol/min/mg (pH 7.0, 30°C, formation of 3-phospho-D-glycerate); Caenorhabditis elegans [Zhang 2004]
- 83.8 µmol/min/mg (plastidic enzyme); Ricinus communis [Botha 1986]
- 93 µmol/min/mg (pH 7.0, 30°C, formation of 2-phospho-D-glycerate); Brugia malayi [Zhang 2004]

Function:
- ligand-induced conformational changes, overview; Trypanosoma brucei [Mercaldi 2012]
- evolution (PGAMs that are dependent on (EC 5.4.2.11) or independent of the 2,3-bisphosphoglycerate cofactor are members of two distinct protein families); Trypanosoma brucei [Mercaldi 2012]
- malfunction (PMG1/PMG2 double mutants have no detectable iPGAM activity and show defects in blue light-, abscisic acid-, and low CO2-regulated stomatal movements. Vegetative plant growth is severely impaired in the double mutants and pollen is not produced, phenotypes, overview); Arabidopsis thaliana [Zhao 2011]
- malfunction (the enzyme mutation tcm12 affects chlorophyll synthesis, photosynthesis and chloroplast development at seedling stage at low temperatures); Oryza sativa Japonica Group [Lin 2019]
- physiological function (2,3-biphosphoglycerate-independent phosphoglycerate mutase is a key enzymatic activity in glycolysis and catalyses the reversible interconversion of 3-phosphoglycerate to 2-phosphoglycerate, functions of iPGAMs and glycolysis in stomatal function and plant growth, overview. Both isozymes PMG1 and PMG2 and glycolytic activity are critical for guard cell function and fertility); Arabidopsis thaliana [Zhao 2011]
- physiological function (the enzyme function is more important for early development under cold stress than that at high temperature or during the later growth stages of rice. The enzyme affects chlorophyll biosynthesis before the three-leaf stage under cold stress and affects chloroplast development via photosystem II activity); Oryza sativa Japonica Group [Lin 2019]
- physiological function (the enzyme modulates macrophage signaling and promotes T-cell repertoires bearing epitopes for both major histocompatibility complex classes I and II. Enzyme stimulation induces higher expression of interleukin (IL)-1beta in the phagocytic cell, its receptor and CD69 on T-cell subsets. These cellular activations result in upregulation of host-protective cytokines IL-2, IL-12, IL-17, tumour necrosis factor-alpha and interferon-gamma and downregulation of IL-4, IL-10 and tumour growth factor-beta. Enzyme stimulation also promotes lymphocyte proliferation and boosted the leishmaniacidal activity of macrophages by upregulating reactive oxygen species. It also induces 1.8fold higher release of nitric oxide by promoting the transcription of inducible nitric oxide synthase gene); Leishmania donovani [Singh 2018]

Expression:
- up-regulated (compared to the wild type plants, at 20°C, the enzyme expression drastically increases in the tcm12 mutant, but at 32°C it is somewhat down-regulated); Oryza sativa Japonica Group [Lin 2019]

Localisation:
- chloroplast; Arabidopsis thaliana [Zhao 2011]
- cytoplasm; Leishmania donovani [Tandon 2018]
- cytosol; Ricinus communis, Leishmania mexicana, Leishmania donovani [Huang 1993, Botha 1986, Guerra 2004, Singh 2018]
- membrane; Oryza sativa Japonica Group [Lin 2019]
- nucleus; Oryza sativa Japonica Group [Lin 2019]
- particle-bound; Lilium longiflorum [Wang 1996]
- plastid; Lilium longiflorum, Ricinus communis [Wang 1996, Huang 1993, Botha 1986]
- soluble; Lilium longiflorum [Wang 1996]

Source tissue:
- optimal enzyme production at 37°C; Wolbachia sp. [Li 2011]
- anther; Lilium longiflorum [Wang 1996]
- germ; Triticum aestivum, Oryza sativa [Smith 1985, Gatehouse 1977, Grisolia 1975]
- guard cell (guard cell proteome, overview); Arabidopsis thaliana [Zhao 2011]
- larva; Brugia malayi [Singh 2014]
- leaf; Lilium longiflorum, Nicotiana tabacum [Wang 1996, Huang 1993]
- root; Lilium longiflorum [Wang 1996]
- seed; Zea mays, Prunus dulcis, Ricinus communis [Grana 1995, Perez de la Ossa 1994, Huang 1993, Grana 1989, Botha 1986]
- seedling; Oryza sativa Japonica Group [Lin 2019]
- style; Lilium longiflorum [Wang 1996]

Post-translational modification:
- phosphoprotein (autophosphorylation at Ser59); Saccharolobus solfataricus [Potters 2003]

Variants:
- down-regulation of enzyme steady state levels by RNAi correlates with a marked reduction of enzyme activity. Enzyme is required for cell growth in procyclic Trypanosoma brucei; Trypanosoma brucei [Djikeng 2007]
- insertional mutants of PMG1 and duble mutants of PMG1 and PMG2 are generated. While single mutants are indistinguishable from wild-type in all plant phenotypes assayed, double mutants have no detectable iPGAM activity and show defects in blue light-, abscisic acid-, and low CO2-regulated stomatal movements; Arabidopsis thaliana [Zhao 2011]
- reduction of enzyme activity by RNA interference leads to embroynic lethality, larval lethylity, and abnormal body morphology; Caenorhabditis elegans [Zhang 2004]
- D12N (no activity); Geobacillus stearothermophilus [Jedrzejas 2000]
- D319A (site-directed mutagenesis, substitution of the metal-binding residue Asp319 by Ala results in complete loss of independent PGAM activity); Trypanosoma brucei [Mercaldi 2012]
- H123N (3% of wild-type activity); Geobacillus stearothermophilus [Jedrzejas 2000]
- H125N (67% of wild-type activity); Geobacillus stearothermophilus [Jedrzejas 2000]
- H128N (20% of wild-type activity); Geobacillus stearothermophilus [Jedrzejas 2000]
- H23A (no enzymic activity. Like wild-type, mutant forms a dimer); Thermoplasma acidophilum [Johnsen 2007]
- H407N (no activity); Geobacillus stearothermophilus [Jedrzejas 2000]
- H42N (91% of wild-type activity); Geobacillus stearothermophilus [Jedrzejas 2000]
- H42N/H128N (8% of wild-type activity); Geobacillus stearothermophilus [Jedrzejas 2000]
- H445N (18% of wild-type activity); Geobacillus stearothermophilus [Jedrzejas 2000]
- H462N (0.3% of wild-type activity); Geobacillus stearothermophilus [Jedrzejas 2000]
- H66N (2% of wild-type activity); Geobacillus stearothermophilus [Jedrzejas 2000]
- R261L (no activity); Geobacillus stearothermophilus [Jedrzejas 2000]
- S62A (no activity); Geobacillus stearothermophilus [Jedrzejas 2000]
- S62A (no phosphoglycerate mutase activity); Geobacillus stearothermophilus [Rigden 2003]

Subunits:
- ligand-induced conformational changes, overview; Trypanosoma brucei [Mercaldi 2012]
- x * 45179, deduced from nucleotide sequence; Saccharolobus solfataricus [Potters 2003]
- x * 46000, SDS-PAGE; Saccharolobus solfataricus [Potters 2003]
- x * 46000-48000, SDS-PAGE, x * 46800, calculated; Saccharolobus solfataricus [Haferkamp 2011]
- x * 47900, calculated from amino acid sequence; Oryza sativa Japonica Group [Lin 2019]
- x * 56000, calculated from amino acid sequence; Wolbachia endosymbiont of Dirofilaria immitis [Li 2011]
- x * 57000, SDS-PAGE; Brugia malayi [Crowther 2014]
- x * 57000, calculated from amino acid sequence; Dirofilaria immitis [Li 2011]
- x * 59000, SDS-PAGE; Caenorhabditis elegans [Crowther 2014]
- x * 60000, SDS-PAGE; Geobacillus stearothermophilus, Caenorhabditis elegans, Brugia malayi [Chander 1999, Zhang 2004]
- x * 60724, calculated, x * 60000, recombinant protein with His-tag, SDS-PAGE; Leishmania mexicana [Guerra 2004]
- dimer (2 * 23800, calculated, 2 * 24000, SDS-PAGE); Thermoplasma acidophilum [Johnsen 2007]
- dimer (2 * 26000, SDS-PAGE); Zymomonas mobilis [Pawluk 1986]
- dimer (dynamic light scattering and crystallization data); Pyrococcus horikoshii [Lokanath 2006]
- monomer; Neurospora crassa [Johnson 1988]
- monomer (1 * 44100, calculated, 1 * 48000, SDS-PAGE of His-tagged protein); Archaeoglobus fulgidus [Johnsen 2007]
- monomer (1 * 56000, SDS-PAGE, recombinant enzyme); Trypanosoma brucei [Mercaldi 2012]
- monomer (1 * 60000, SDS-PAGE); Aspergillus nidulans, Brugia malayi, Leishmania donovani [Johnson 1988, Singh 2014, Tandon 2018]
- monomer (1 * 60557, deduced from nucleotide sequence); Trypanosoma brucei [Chevalier 2000]
- monomer (1 * 61000, SDS-PAGE); Priestia megaterium, Leishmania donovani [Singh 1979, Singh 2018]
- monomer (1 * 64000, SDS-PAGE); Zea mays, Entamoeba histolytica [Grana 1989, la Cruz 2018]
- monomer 1 * 50000-60000, SDS-PAGE; Neurospora crassa [McAleese 1988]
- tetramer (4 * 45200, deduced from nucleotide sequence); Methanocaldococcus jannaschii [van der Oost 2002]
- tetramer (4 * 45300, deduced from nucleotide sequence); Pyrococcus furiosus [van der Oost 2002]

Molecular weight:
- 100000 Da (around 100000 Da, SDS-PAGE, enzyme fused with N-terminal maltose binding protein); Wolbachia sp. [Foster 2009]
- 183500 Da (gel filtration); Pyrococcus furiosus [van der Oost 2002]
- 190600 Da (gel filtration); Methanocaldococcus jannaschii [van der Oost 2002]
- 23800 Da (2 * 23800, calculated, 2 * 24000, SDS-PAGE); Thermoplasma acidophilum [Johnsen 2007]
- 24000 Da (2 * 23800, calculated, 2 * 24000, SDS-PAGE); Thermoplasma acidophilum [Johnsen 2007]
- 26000 Da (2 * 26000, SDS-PAGE); Zymomonas mobilis [Pawluk 1986]
- 44100 Da (1 * 44100, calculated, 1 * 48000, SDS-PAGE of His-tagged protein); Archaeoglobus fulgidus [Johnsen 2007]
- 45179 Da (x * 45179, deduced from nucleotide sequence); Saccharolobus solfataricus [Potters 2003]
- 45200 Da (4 * 45200, deduced from nucleotide sequence); Methanocaldococcus jannaschii [van der Oost 2002]
- 45300 Da (4 * 45300, deduced from nucleotide sequence); Pyrococcus furiosus [van der Oost 2002]
- 46000 Da (gel filtration); Archaeoglobus fulgidus, Thermoplasma acidophilum [Johnsen 2007]
- 46000 Da (x * 46000, SDS-PAGE); Saccharolobus solfataricus [Potters 2003]
- 46800 Da (x * 46000-48000, SDS-PAGE, x * 46800, calculated); Saccharolobus solfataricus [Haferkamp 2011]
- 48000 Da (1 * 44100, calculated, 1 * 48000, SDS-PAGE of His-tagged protein); Archaeoglobus fulgidus [Johnsen 2007]
- 50000 60000 gel filtration, SDS-PAGE; Neurospora crassa [McAleese 1988]
- 52000 Da (gel filtration); Zymomonas mobilis [Pawluk 1986]
- 54000 Da (sedimentation equilibrium centrifugation); Triticum aestivum [Gatehouse 1977]
- 56000 Da (deduced from sequence of cDNA); Wolbachia sp. [Foster 2009]
- 56000 Da (recombinant enzyme, gel filtration); Trypanosoma brucei [Mercaldi 2012]
- 56000 Da (x * 56000, calculated from amino acid sequence); Wolbachia endosymbiont of Dirofilaria immitis [Li 2011]
- 57000 Da (gel filtration); Entamoeba histolytica [la Cruz 2018]
- 57000 Da (x * 57000, calculated from amino acid sequence); Dirofilaria immitis [Li 2011]
- 58000 Da (gel filtration); Triticum aestivum [Gatehouse 1977]
- 60000 Da (gel filtration, SDS-PAGE); Aspergillus nidulans [Johnson 1988]
- 60000 Da (x * 60000, SDS-PAGE); Geobacillus stearothermophilus, Caenorhabditis elegans, Brugia malayi [Chander 1999, Zhang 2004]
- 60000 Da (x * 60724, calculated, x * 60000, recombinant protein with His-tag, SDS-PAGE); Leishmania mexicana [Guerra 2004]
- 60557 Da (1 * 60557, deduced from nucleotide sequence); Trypanosoma brucei [Chevalier 2000]
- 60724 Da (x * 60724, calculated, x * 60000, recombinant protein with His-tag, SDS-PAGE); Leishmania mexicana [Guerra 2004]
- 61000 Da (gel filtration, SDS-PAGE); Priestia megaterium [Singh 1979]
- 61779 Da (MALDI-TOF mass spectrometry); Brugia malayi [Singh 2014]
- 63500 Da (plastidic enzyme, gel filtration); Ricinus communis [Botha 1986]
- 64000 Da (gel filtration, SDS-PAGE); Zea mays [Grana 1989]
- 64500 Da (cytosolic enzyme, gel filtration); Ricinus communis [Botha 1986]
- 67 Da (gel filtration); Leishmania donovani [Tandon 2018]

pH optimum:
- 5.8-6.2 (formation of 2-phospho-D-glycerate); Entamoeba histolytica [Saavedra 2005]
- 7 (cytosolic enzyme, substrate 3-phosphoglycerate or 2-phosphoglycerate); Ricinus communis [Botha 1986]
- 7 (formation of 3-phospho-D-glycerate); Entamoeba histolytica [Saavedra 2005]
- 7.1; Archaeoglobus fulgidus [Johnsen 2007]
- 7.3 (plastidic enzyme, substrate 2-phosphoglycerate); Ricinus communis [Botha 1986]
- 7.4 (assay at); Trypanosoma brucei [Mercaldi 2012]
- 7.5 (assay at); Dirofilaria immitis, Wolbachia sp. [Li 2011]
- 7.5 (plastidic enzyme, substrate 3-phoshoglycerate); Ricinus communis [Botha 1986]
- 7.5-7.8; Bacillus subtilis [Watabe 1979]
- 7.5-8; Leishmania donovani [Tandon 2018]
- 7.5-8.2 (for both directions of reaction); Leishmania mexicana [Guerra 2004]
- 7.7-8.3; Priestia megaterium [Singh 1979]
- 7.8; Zea mays [Grana 1989]
- 8; Bacillus subtilis, Micrococcus luteus, Streptomyces coelicolor, Clostridium perfringens, Staphylococcus saprophyticus, Sporosarcina ureae, Planococcus citreus, Geobacillus stearothermophilus, Pyrococcus furiosus, Methanocaldococcus jannaschii [Chander 1998, Jedrzejas 2000, van der Oost 2002]
- 8 (280fold and 25fold increase in activity if pH is raised from 6.0 to 8.0 in the presence of 0.004 mM Mn2+ and 1 mM Mn2+, respectively); Geobacillus stearothermophilus [Chander 1999]

pH range:
- 6 (about 40% of maximal activity); Archaeoglobus fulgidus [Johnsen 2007]
- 6-8 (1% and 18% of maximal activity at pH 6.0 and pH 7.0 in the presence of 1 mM and 0.5 mM Mn2+, respectively); Sporosarcina ureae [Chander 1998]
- 6-8 (1.7% and 19% of maximal activity at pH 6.0 and pH 7.0 in the presence of 1 mM and 0.5 mM Mn2+, respectively); Planococcus citreus [Chander 1998]
- 6-8 (2% and 22% of maximal activity at pH 6.0 and pH 7.0, respectively, at 1 mM Mn2+); Geobacillus stearothermophilus [Jedrzejas 2000]
- 6-8 (24% and 36% of maximal activity at pH 6.0 and pH 7.0 in the presence of 1 mM and 0.5 mM Mn2+, respectively); Bacillus subtilis [Chander 1998]
- 6-8 (3.1% and 21% of maximal activity at pH 6.0 and pH 7.0 in the presence of 1 mM and 0.5 mM Mn2+, respectively); Staphylococcus saprophyticus [Chander 1998]
- 6-8 (7.3% and 39% of maximal activity at pH 6.0 and pH 7.0 in the presence of 1 mM and 0.5 mM Mn2+, respectively, inhibition at low pH is reversed by elevating the pH); Clostridium perfringens [Chander 1998]
- 6-8 (little change in activity between pH 6.0 and pH 8.0); Micrococcus luteus, Streptomyces coelicolor [Chander 1998]
- 6-8.1; Bacillus subtilis [Watabe 1979]
- 6-8.7 (less than 50% of maximal activity above and below); Zea mays [Grana 1989]
- 6.8-8.8 (more than 75% of maximum activity within this range, formation of 2-phospho-D-glycerate); Leishmania mexicana [Guerra 2004]
- 7.7 (about 70% of maximal activity); Archaeoglobus fulgidus [Johnsen 2007]

Temperature optimum:
- 30 °C (assay at); Dirofilaria immitis, Wolbachia sp. [Li 2011]
- 37 °C (assay at); Trypanosoma brucei [Mercaldi 2012]

pI:
- 5.26 (calculated); Leishmania mexicana [Guerra 2004]
- 5.5 (predicted from amino acid sequence); Trypanosoma brucei [Chevalier 2000]
- 6 (isoelectric focusing); Geobacillus stearothermophilus [Chander 1999]
- 6.3 (calculated from amino acid sequence); Dirofilaria immitis [Li 2011]
- 7.4 (calculated from amino acid sequence); Wolbachia endosymbiont of Dirofilaria immitis [Li 2011]

pH stability:
- 11 (24 h, 4°C, 15% loss of activity); Ricinus communis [Botha 1986]
- 5-9.5; Triticum aestivum [Grisolia 1975]
- 5.5 (8 h, 4°C, complete inactivation); Ricinus communis [Botha 1986]
- 6-10; Triticum aestivum [Gatehouse 1977]
- 6.8 (rapid inactivation); Ricinus communis [Botha 1986]

Thermal stability:
- 50 °C (plastidic enzyme: 50 min, 50% loss of activity, cytosolic enzyme: 125 min, 50% loss of activity, no protection by 2-phosphoglycerate, 3-phosphoglycerate, 2,3-bisphosphoglycerate, phosphate); Ricinus communis [Botha 1986]
- 60 °C (120 min, no loss of activity); Archaeoglobus fulgidus [Johnsen 2007]
- 60 °C (plastidic enzyme: 8 min, 50% loss of activity, cytosolic enzyme: 25 min, 50% loss of activity, no protection by 2-phosphoglycerate, 3-phosphoglycerate, 2,3-bisphosphoglycerate, phosphate); Ricinus communis [Botha 1986]
- 70 °C (half-life 150 min in presence of Mn2+ and Mg2+. Half-life 30 min in the absence of Mn2+ and Mg2+); Archaeoglobus fulgidus [Johnsen 2007]
- 85 °C (half-life 15 min in presence of Mn2+ and Mg2+); Archaeoglobus fulgidus [Johnsen 2007]

Stability:
- PMSF increases the stability during purification procedure; Neurospora crassa [McAleese 1988]
- rapid decrease in activity when no stabilizer is added. In presence of NaCl, CoCl2, and imidazole, stable for 1 month at 4°C; Leishmania mexicana [Guerra 2004]

Storage:
- -20°C; Triticum aestivum [Grisolia 1962]
- -20°C, 10 mM Tris-HCl buffer, pH 8.0; Aspergillus nidulans [Johnson 1988]
- -20°C, 50% v/v glycerol, less than 50% loss of activity in 2 months; Entamoeba histolytica [Saavedra 2005]
- -20°C, 6 months, 10% loss of activity; Zea mays [Grana 1989]
- -20°C, potassium phosphate buffer, pH 7.2, 20-25% glycerol, 1 month, no loss of activity; Ricinus communis [Botha 1986]
- 0-4°C, ammonium sulfate suspension, pH 7.2; Triticum aestivum [Gatehouse 1977]

References:
[Grisolia 1962] Grisolia, S. Phosphoglyceric acid mutases (1962), Methods Enzymol., 5, 236-242.
[Wang 1996] Wang, J.L.; Walling, L.L.; Jauh, G.Y.; Gu, Y.Q.; Lord, E.M. Lily cofactor-independent phosphoglycerate mutase: purification, partial sequencing and immunolocalization (1996), Planta, 200, 343-352.
[Grana 1995] Grana, X.; Perez de la Ossa, P.; Broceno, C.; Stoecker, M.; Garriga, J.; Puigdomenech, P.; Climent, F. 2,3-Bisphosphoglycerate-independent phosphoglycerate mutase is conserved among different phylogenic kingdoms (1995), Comp. Biochem. Physiol. B, 112, 287-293.
[Perez de la Ossa 1994] Perez de la Ossa, P.; Grana, X.; Ruiz-Lozano, P.; Climent, F. Isolation and characterization of cofactor-independent phosphoglycerate mutase gene from maize (1994), Biochem. Biophys. Res. Commun., 203, 1204-1209.
[Huang 1993] Huang, Y.; Blakeley, S.D.; McAleese, S.M.; Fothergill-Gilmore, L.A.; Dennis, D.T. Higher-plant cofactor-independent phosphoglyceromutase: purification, molecular characterization and expression (1993), Plant Mol. Biol., 23, 1039-1053.
[Grana 1989] Grana, X.; Urena, J.; Ludevid, D.; Carreras, J.; Climent, F. Purification, characterization and immunological properties of 2,3-bisphosphoglycerate-independent phosphoglycerate mutase from maize (Zea mays) seeds (1989), Eur. J. Biochem., 186, 149-153.
[McAleese 1988] McAleese, S.M.; Dunbar, B.; Kay, I.; Fothergill-Gilmore, L.A. Cofactor-independent monophosphoglycerate mutase (1988), Biochem. Soc. Trans., 16, 558-559.
[Johnson 1988] Johnson, C.M.; Price, N.C. Do metal ions promote the re-activation of the 2,3-bisphosphoglycerate-independent phosphoglycerate mutases? (1988), Biochem. J., 252, 111-117.
[Pawluk 1986] Pawluk, A.; Scopes, R.K.; Griffiths-Smith, K. Isolation and properties of the glycolytic enzymes from Zymomonas mobilis. The five enzymes from glyceraldehyde-3-phosphate dehydrogenase through to pyruvate kinase (1986), Biochem. J., 238, 275-281.
[Botha 1986] Botha, F.C.; Dennis, D.T. Isozymes of phosphoglyceromutase from the developing endosperm of Ricinus communis: isolation and kinetic properties (1986), Arch. Biochem. Biophys., 245, 96-103.
[Smith 1985] Smith, G.C.; Hass, L.F. Wheat germ phosphoglycerate mutase: purification, polymorphism, and inhibition (1985), Biochem. Biophys. Res. Commun., 131, 743-749.
[Singh 1979] Singh, R.P.; Setlow, P. Purification and properties of phosphoglycerate phosphomutase from spores and cells of Bacillus megaterium (1979), J. Bacteriol., 137, 1024-1027.
[Watabe 1979] Watabe, K.; Freese, E. Purification and properties of the manganese-dependent phosphoglycerate mutase of Bacillus subtilis (1979), J. Bacteriol., 137, 773-778.
[Gatehouse 1977] Gatehouse, J.A.; Knowles, J.R. Phosphoglycerate mutase from wheat germ. Studies with isotopically labeled 3-phospho-D-glycerates showing that the catalyzed reaction is intramolecular (1977), Biochemistry, 16, 3045-3052.
[Grisolia 1975] Grisolia, S.; Carreras, J. Phosphoglycerate mutase from wheat germ (2,3-PGA-independent) (1975), Methods Enzymol., 42, 429-435.
[Chander 1998] Chander, M.; Setlow, B.; Setlow, P. The enzymatic activity of phosphoglycerate mutase from gram-positive endospore-forming bacteria requires Mn2+ and is pH sensitive (1998), Can. J. Microbiol., 44, 759-767.
[Jedrzejas 2000] Jedrzejas, M.J.; Chander, M.; Setlow, P.; Krishnasamy, G. Structure and mechanism of action of a novel phosphoglycerate mutase from Bacillus stearothermophilus (2000), EMBO J., 19, 1419-1431.
[Chevalier 2000] Chevalier, N.; Rigden, D.J.; Van Roy, J.; Opperdoes, F.R.; Michels, P.A. Trypanosoma brucei contains a 2,3-bisphosphoglycerate independent phosphoglycerate mutase (2000), Eur. J. Biochem., 267, 1464-1472.
[van der Oost 2002] van der Oost, J.; Huynen, M.A.; Verhees, C.H. Molecular characterization of phosphoglycerate mutase in archaea (2002), FEMS Microbiol. Lett., 212, 111-120.
[Potters 2003] Potters, M.B.; Solow, B.T.; Bischoff, K.M.; Graham, D.E.; Lower, B.H.; Helm, R.; Kennelly, P.J. Phosphoprotein with phosphoglycerate mutase activity from the archaeon Sulfolobus solfataricus (2003), J. Bacteriol., 185, 2112-2121.
[Rigden 2003] Rigden, D.J.; Lamani, E.; Mello, L.V.; Littlejohn, J.E.; Jedrzejas, M.J. Insights into the catalytic mechanism of cofactor-independent phosphoglycerate mutase from X-ray crystallography, simulated dynamics and molecular modeling (2003), J. Mol. Biol., 328, 909-920.
[Chander 1999] Chander, M.; Setlow, P.; Lamani, E.; Jedrzejas, M.J. Structural studies on a 2,3-diphosphoglycerate independent phosphoglycerate mutase from Bacillus stearothermophilus (1999), J. Struct. Biol., 126, 156-165.
[Guerra 2004] Guerra, D.G.; Vertommen, D.; Fothergill-Gilmore, L.A.; Opperdoes, F.R.; Michels, P.A. Characterization of the cofactor-independent phosphoglycerate mutase from Leishmania mexicana mexicana. Histidines that coordinate the two metal ions in the active site show different susceptibilities to irreversible chemical modification (2004), Eur. J. Biochem., 271, 1798-1810.
[Saavedra 2005] Saavedra, E.; Encalada, R.; Pineda, E.; Jasso-Chavez, R.; Moreno-Sanchez, R. Glycolysis in Entamoeba histolytica. Biochemical characterization of recombinant glycolytic enzymes and flux control analysis (2005), FEBS J., 272, 1767-1783.
[Zhang 2004] Zhang, Y.; Foster, J.M.; Kumar, S.; Fougere, M.; Carlow, C.K. Cofactor-independent phosphoglycerate mutase has an essential role in Caenorhabditis elegans and is conserved in parasitic nematodes (2004), J. Biol. Chem., 279, 37185-37190.
[Lokanath 2006] Lokanath, N.K.; Kunishima, N. Purification, crystallization and preliminary X-ray crystallographic analysis of the archaeal phosphoglycerate mutase PH0037 from Pyrococcus horikoshii OT3 (2006), Acta Crystallogr. Sect. F, 62, 788-790.
[Nukui 2007] Nukui, M.; Mello, L.V.; Littlejohn, J.E.; Setlow, B.; Setlow, P.; Kim, K.; Leighton, T.; Jedrzejas, M.J. Structure and molecular mechanism of Bacillus anthracis cofactor-independent phosphoglycerate mutase: a crucial enzyme for spores and growing cells of Bacillus species (2007), Biophys. J., 92, 977-988.
[Johnsen 2007] Johnsen, U.; Schoenheit, P. Characterization of cofactor-dependent and cofactor-independent phosphoglycerate mutases from Archaea (2007), Extremophiles, 11, 647-657.
[Djikeng 2007] Djikeng, A.; Raverdy, S.; Foster, J.; Bartholomeu, D.; Zhang, Y.; El-Sayed, N.M.; Carlow, C. Cofactor-independent phosphoglycerate mutase is an essential gene in procyclic form Trypanosoma brucei (2007), Parasitol. Res., 100, 887-892.
[Foster 2009] Foster, J.M.; Raverdy, S.; Ganatra, M.B.; Colussi, P.A.; Taron, C.H.; Carlow, C.K. The Wolbachia endosymbiont of Brugia malayi has an active phosphoglycerate mutase: a candidate target for anti-filarial therapies (2009), Parasitol. Res., 104, 1047-1052.
[Li 2011] Li, Z.; Galvin, B.D.; Raverdy, S.; Carlow, C.K. Identification and characterization of the cofactor-independent phosphoglycerate mutases of Dirofilaria immitis and its Wolbachia endosymbiont (2011), Vet. Parasitol., 176, 350-356.
[Mercaldi 2012] Mercaldi, G.F.; Pereira, H.M; Cordeiro, A.T.; Michels, P.A.M.; Thiemann, O.H. Structural role of the active-site metal in the conformation of Trypanosoma brucei phosphoglycerate mutase (2012), FEBS J., 279, 2012-2021.
[Zhao 2011] Zhao, Z.; Assmann, S.M. The glycolytic enzyme, phosphoglycerate mutase, has critical roles in stomatal movement, vegetative growth, and pollen production in Arabidopsis thaliana (2011), J. Exp. Bot., 62, 5179-5189.
[Haferkamp 2011] Haferkamp, P. Biochemical studies of enzymes involved in glycolysis of the thermoacidophilic crenarchaeon Sulfolobus solfataricus (2011), PH. D. Thesis Universität Duisburg-Essen, 2011, 0000.
[Singh 2014] Singh, P.; Kushwaha, S.; Rana, A.; Misra-Bhattacharya, S. Cofactor independent phosphoglycerate mutase of Brugia malayi induces a mixed Th1/Th2 type immune response and inhibits larval development in the host (2014), BioMed Res. Int., 2014, 590281 .
[la Cruz 2018] la Cruz, A.; Sanabria-Chanaga, E.; Yepez-Mulia, L.; Castillo, R.; Hernandez-Campos, A.; Najera, H.; Avitia-Dominguez, C.; Sierra-Campos, E.; Valdez-Solana, M.; Tellez-Valencia, A. Structural characterization, biochemical, inhibition and computational studies of Entamoeba histolytica phosphoglycerate mutase finding hits for a new antiamoebic drug (2018), Med. Chem. Res., 27, 1705-1716 .
[Singh 2018] Singh, M.; Jamal, F.; Dubey, A.; Shivam, P.; Kumari, S.; Pushpanjal, P.; Ahmed, G.; Dikhit, M.; Narayan, S.; Das, V.; Pandey, K.; Sinha, K.; Das, P.; Singh, S. Co-factor-independent phosphoglycerate mutase of Leishmania donovani modulates macrophage signalling and promotes T-cell repertoires bearing epitopes for both MHC-I and MHC-II (2018), Parasitology, 145, 292-306 .
[Tandon 2018] Tandon, R.; Chandra, S.; Baharia, R.; Misra, P.; Das, S.; Rawat, K.; Siddiqi, M.; Sundar, S.; Dube, A. Molecular, biochemical characterization and assessment of immunogenic potential of cofactor-independent phosphoglycerate mutase against Leishmania donovani A step towards exploring novel vaccine candidate (2018), Parasitology, 145, 508-526 .
[Crowther 2014] Crowther, G.; Booker, M.; He, M.; Li, T.; Raverdy, S.; Novelli, J.; He, P.; Dale, N.; Fife, A.; Barker Jr., R.; Kramer, M.; Van Voorhis, W.; Carlow, C.; Wang, M. Cofactor-independent phosphoglycerate mutase from nematodes has limited druggability, as revealed by two high-throughput screens (2014), PLoS Negl. Trop. Dis., 8, e2628 .
[Lin 2019] Lin, D.; Zhang, L.; Mei, J.; Chen, J.; Piao, Z.; Lee, G.; Dong, Y. Mutation of the rice TCM12 gene encoding 2,3-bisphosphoglycerate-independent phosphoglycerate mutase affects chlorophyll synthesis, photosynthesis and chloroplast development at seedling stage at low temperatures (2019), Plant Biol., 21, 585-594.